Text mining of the figure suggests these Homo sapiens genes: MARCKS, PLA2G2D, PLA2G5, PLA2G2A, PLA2G2F, PLA2G4D, PLA2G1B, PLA2G12A, PLA2G7, PLA2G4A, PLA2G2E, PLA2G3, PLA2G6, PLA2G12B, PLA2G10, SEMA3A, PLA2G2C, PLA2G4C

Caption: Model of the Sema3A-activated signaling pathway that triggers adhesion site disassembly. Via currently unknown steps (1) the Sema3A receptor (NP-1, neuropilin-1) activates GIVA PLA2. The released AA (2) is converted primarily to 12(S)-HETE by 12/15-LO (3), which selectively activates PKCε (4). PKCε phosphorylation of adhesion-associated MARCKS (5) triggers its dissociation from the plasma membrane (6) and adhesion site disassembly, which causes growth cone detachment (7). If this response is localized it results in growth cone repulsion; if it is generalized, it triggers growth cone collapse. Steps that are known to be necessary and/or sufficient are indicated. This model is supported by the data presented here and by previous publications (see Discussion).
Paper: GROUP IVA PHOSPHOLIPASE A2 IS NECESSARY FOR GROWTH CONE REPULSION AND COLLAPSE. Staci D. Sanford, et al. J Neurochem. ;120(6):974-984. PMC3296835, Figure 5
Pathway figure: The Sema3A-activated signaling pathway that triggers adhesion site disassembly
